UMP biosynthesis via salvage pathway in Clostridium perfringens (strain SM101 / Type A)

Class: Pyrimidine metabolism

Sub-pathway: UMP from uracil
Step 1 of 1: Uracil phosphoribosyltransferase, gene upp (CPR_2172), UniProt Q0SQY5, EC 2.4.2.9
  UMP + diphosphate = 5-phospho-alpha-D-ribose 1-diphosphate + uracil [RHEA:13017]
  Cofactors: Mg(2+)
  Regulation: Allosterically activated by GTP.
  Function: Catalyzes the conversion of uracil and 5-phospho-alpha-D-ribose 1-diphosphate (PRPP) to UMP and diphosphate.
  Evidence for the pathway: by sequence model

Sub-pathway: UMP from uridine
Step 1 of 1: Uridine kinase, gene udk (CPR_1740), UniProt Q0SS52, EC 2.7.1.48
  uridine + ATP = UMP + ADP + H(+) [RHEA:16825]
  cytidine + ATP = CMP + ADP + H(+) [RHEA:24674]
  Location: Cytoplasm
  Evidence for the pathway: by sequence model
